SED4 (SGD:S000000663)
GO-CAM causal activity model. Organism: Saccharomyces cerevisiae S288C.

Annotated activities:
- SED4 has GTPase activator activity; input SAR1 [PMID 21291503]
- SED4 acts in COPII vesicle coat assembly [PMID 21291503]
Other statements:
- SED4 (located in cytoplasm) [PMID 24390141]
- SED4 (located in endoplasmic reticulum membrane) [PMID 7593162]